Polycyclic Aromatic Hydrocarbons
Fundulus heteroclitus, Comparative Toxicogenomics Database, MeSH D011084

Polycyclic Aromatic Hydrocarbons results in increased activity of protein:
- CYP1A1 (PMID 16117127)
